Histidine biosynthesis

Organism: multiple species (generic pathway)
Source: PANTHER Pathway P02747

The biosynthesis of the aromatic amino acid histidine critical for protein biosynthesis.
Website=www.biocyc.org/Ecoli/Pathways/
Reference: Biochemistry (text) Voet and Voet

Steps (the source gives no order; links and order are inferred where one step's product is used by another):

Step 1. State transition
PRPP + ATP => phosphoribosyl-ATP + PPi
Catalyst: ATP phosphoribosyl transferase
Where:
  ATP phosphoribosyl transferase: family of Aquifex aeolicus VF5 hisG; Arabidopsis thaliana HISN1A, HISN1B; Bacillus subtilis subsp. subtilis str. 168 hisG; Bacteroides thetaiotaomicron VPI-5482 hisG; Deinococcus radiodurans R1 = ATCC 13939 = DSM 20539 hisG; Gloeobacter violaceus PCC 7421 hisG; Leptospira interrogans serovar Lai str. 56601 hisG; Methanosarcina acetivorans C2A hisG; Neurospora crassa OR74A his-2; Rhodopirellula baltica SH 1 hisG; Saccharomyces cerevisiae S288C HIS1; Schizosaccharomyces pombe 972h- his1; Streptomyces coelicolor A3(2) hisG; Thermotoga maritima MSB8 hisG
Leads to: step 2

Step 2. State transition
H2O + phosphoribosyl-ATP => phosphoribosyl-AMP + PPi
Catalyst: Phosphoribosyl ATP pyrophosphatase
Where:
  Phosphoribosyl ATP pyrophosphatase: family of Aquifex aeolicus VF5 hisI; Bacillus subtilis subsp. subtilis str. 168 hisI; Bacteroides thetaiotaomicron VPI-5482 hisI; Deinococcus radiodurans R1 = ATCC 13939 = DSM 20539 hisI; Escherichia coli K-12 hisI; Gloeobacter violaceus PCC 7421 hisI; Leptospira interrogans serovar Lai str. 56601 hisE; Schizosaccharomyces pombe 972h- his7; Thermotoga maritima MSB8 hisI
Leads to: step 3

Step 3. State transition
phosphoribosyl-AMP + H2O => phosphoribosylformimino-AICAR-phosphate
Catalyst: Phosphoribosyl AMP cyclohydrolase
Where:
  Phosphoribosyl AMP cyclohydrolase: family of Aquifex aeolicus VF5 hisI; Bacillus subtilis subsp. subtilis str. 168 hisI; Bacteroides thetaiotaomicron VPI-5482 hisI; Deinococcus radiodurans R1 = ATCC 13939 = DSM 20539 hisI; Escherichia coli K-12 hisI; Gloeobacter violaceus PCC 7421 hisI; Leptospira interrogans serovar Lai str. 56601 hisE; Schizosaccharomyces pombe 972h- his7; Thermotoga maritima MSB8 hisI
Leads to: step 4

Step 4. State transition
phosphoribosylformimino-AICAR-phosphate => phosphoribulosoylformimino-AICAR phosphate
Catalyst: Phosphoribosylformimino-5-amino-1-phosphoribosyl-4 imadazol carboxamide isomerase
Leads to: step 5

Step 5. State transition
glutamine + phosphoribulosoylformimino-AICAR phosphate => AICAR + glutamate + D-erythro-imidazol glycerol phosphate
Catalyst: Imidazol glycerol phosphate synthase
Where:
  Imidazol glycerol phosphate synthase: family of Aquifex aeolicus VF5 hisH, hisF; Arabidopsis thaliana HISN4; Bacillus subtilis subsp. subtilis str. 168 hisH, hisF; Bacteroides thetaiotaomicron VPI-5482 hisH, hisF; Deinococcus radiodurans R1 = ATCC 13939 = DSM 20539 hisF, hisH; Escherichia coli K-12 hisF, hisH; Gloeobacter violaceus PCC 7421 hisF, hisH; Leptospira interrogans serovar Lai str. 56601 hisH, hisF; Methanosarcina acetivorans C2A hisH, hisF; Neurospora crassa OR74A his-6; Rhodopirellula baltica SH 1 hisH, hisF; Saccharomyces cerevisiae S288C HIS7; Schizosaccharomyces pombe 972h- his4; Streptomyces coelicolor A3(2) hisH, hisF; Thermotoga maritima MSB8 hisF, hisH
Leads to: step 7, step 6

Step 6. State transition
D-erythro-imidazol glycerol phosphate => H2O + imidazol acetol phosphate
Catalyst: Imidazol glycerol phosphate dehydratase
Where:
  Imidazol glycerol phosphate dehydratase: family of Aquifex aeolicus VF5 hisB; Arabidopsis thaliana HISN5A, HISN5B; Bacillus subtilis subsp. subtilis str. 168 hisB; Bacteroides thetaiotaomicron VPI-5482 hisB; Deinococcus radiodurans R1 = ATCC 13939 = DSM 20539 hisB; Gloeobacter violaceus PCC 7421 hisB; Leptospira interrogans serovar Lai str. 56601 hisB; Methanosarcina acetivorans C2A hisB; Neurospora crassa OR74A 65E11.030; Rhodopirellula baltica SH 1 hisB; Saccharomyces cerevisiae S288C HIS3; Schizosaccharomyces pombe 972h- his5; Streptomyces coelicolor A3(2) hisB; Thermotoga maritima MSB8 hisB
Leads to: step 7

Step 7. State transition
glutamate + imidazol acetol phosphate => histidinol-phosphate + 2-ketoglutarate
Catalyst: Histidinephosphate aminotransferase
Where:
  Histidinephosphate aminotransferase: family of Aquifex aeolicus VF5 hisC; Arabidopsis thaliana HISN6A; Bacillus subtilis subsp. subtilis str. 168 hisC; Deinococcus radiodurans R1 = ATCC 13939 = DSM 20539 hisC; Escherichia coli K-12 hisC; Fusobacterium nucleatum subsp. nucleatum ATCC 25586 C7Y58_07885; Halobacterium salinarum NRC-1 hisC2, hisC; Methanocaldococcus jannaschii DSM 2661 hisC; Methanosarcina acetivorans C2A hisC; Mycobacterium tuberculosis H37Rv pat, Rv2231c, hisC; Oryza sativa Japonica Group Os02g0709200; Pseudomonas aeruginosa PAO1 hisC2, PA2531, hisC1; Pyrobaculum aerophilum str. IM2 PAE0958; Saccharolobus solfataricus P2 hisC-like; Saccharomyces cerevisiae S288C HIS5; Schizosaccharomyces pombe 972h- his3; Streptomyces coelicolor A3(2) SCO1859, hisC, pat; Synechocystis sp. PCC 6803 substr. Kazusa hisC; Thermotoga maritima MSB8 hisC
Leads to: step 8

Step 8. State transition
histidinol-phosphate + H2O => PO4 + histidinol
Catalyst: Histidinol-phosphatase
Where:
  Histidinol-phosphatase: family of Bacillus subtilis subsp. subtilis str. 168 hisK; Bacteroides thetaiotaomicron VPI-5482 BT_1478, BT_4257; Deinococcus radiodurans R1 = ATCC 13939 = DSM 20539 hisK; Neurospora crassa OR74A NCU06974; Saccharomyces cerevisiae S288C HIS2; Schizosaccharomyces pombe 972h- SPCC1672.01
Leads to: step 9

Step 9. State transition
NAD + histidinol => NADH + histidinal
Catalyst: Histidinol dehydrogenase
Where:
  Histidinol dehydrogenase: family of Aquifex aeolicus VF5 hisD; Arabidopsis thaliana HISN8; Bacillus subtilis subsp. subtilis str. 168 hisD; Bacteroides thetaiotaomicron VPI-5482 hisD; Deinococcus radiodurans R1 = ATCC 13939 = DSM 20539 hisD; Escherichia coli K-12 hisD; Gloeobacter violaceus PCC 7421 hisD; Leptospira interrogans serovar Lai str. 56601 hisD; Methanosarcina acetivorans C2A hisD; Neurospora crassa OR74A his-3; Rhodopirellula baltica SH 1 hisD; Saccharomyces cerevisiae S288C HIS4; Schizosaccharomyces pombe 972h- his2; Streptomyces coelicolor A3(2) hisD; Thermotoga maritima MSB8 hisD
Leads to: step 10

Step 10. State transition
H2O + NAD + histidinal => histidine + NADH
Catalyst: Histidinal dehydrogenase
Where:
  Histidinal dehydrogenase: family of Aquifex aeolicus VF5 hisD; Arabidopsis thaliana HISN8; Bacillus subtilis subsp. subtilis str. 168 hisD; Bacteroides thetaiotaomicron VPI-5482 hisD; Deinococcus radiodurans R1 = ATCC 13939 = DSM 20539 hisD; Escherichia coli K-12 hisD; Gloeobacter violaceus PCC 7421 hisD; Leptospira interrogans serovar Lai str. 56601 hisD; Methanosarcina acetivorans C2A hisD; Neurospora crassa OR74A his-3; Rhodopirellula baltica SH 1 hisD; Saccharomyces cerevisiae S288C HIS4; Schizosaccharomyces pombe 972h- his2; Streptomyces coelicolor A3(2) hisD; Thermotoga maritima MSB8 hisD